UDP-3-O-(3-hydroxymyristoyl)glucosamine N-acyltransferase (gene LPXD, UniProt Q5PD75, HMDBP13824); also called UDP-3-O-(3-OHC14)-GlcN N-acyltransferase, UDP-3-O-(3-hydroxytetradecanoyl)glucosamine N-acyltransferase

Organism: Salmonella enterica subsp. enterica serovar Paratyphi A str. ATCC 9150
EC: 2.3.1.191
Specific function: Catalyzes the N-acylation of UDP-3-O-(hydroxytetradecanoyl)glucosamine using 3-hydroxytetradecanoyl-ACP as the acyl donor. Is involved in the biosynthesis of lipid A, a phosphorylated glycolipid that anchors the lipopolysaccharide to the outer membrane of the cell.
Domains: Hexapep; (PF00132), LpxD (PF04613)

Pathways:
lipid IV(A) biosynthesis; Lipopolysaccharide biosynthesis (map00540)

Associated metabolites:
Lipopolysaccharide

Gene Ontology:
Biological process: lipid A biosynthetic process
Molecular function: N-acyltransferase activity; UDP-3-O-(R-3-hydroxymyristoyl)-glucosamine N-acyltransferase activity

References:
PMID 15531882